Possible Homo sapiens genes, matched automatically to the figure's text: IDO1, APC, AHR, CD4, CPT1A, CPT1C, CPT1B

Caption: A model about the effect of indoleamine 2,3-dioxygenase 1 (IDO1) on the utilization of the main energy sources by activated CD4+ T-cells. In the immune response microenvironment, IDO1 by degrading l-tryptophan along the kynurenine pathway activates general control non-derepressible 2 kinase (GCN2K) and aryl-hydrocarbon receptor (AhR). By upregulating the transcription factor p53 and downregulating the transcription factor c-Myc, activated GCN2K decreases the expression of glucose transporter 1 (GLUT1), key glycolytic enzymes, and glutaminases inhibiting the consumption of glucose and glutamine. The reduced utilization of these pivotal sources of energy by activated T-cells results in reduced ATP production. The latter activates AMP-activated protein kinase (AMPK), which phosphorylates and inactivates acetyl-CoA carboxylase 2 (ACC2) resulting in decreased production of the carnitine palmitoyltransferase I (CPT1) inhibitor malonyl-CoA. In parallel, activation of AhR increases the expression of all CPT1 isoenzymes. Since CPT1 controls free fatty acid oxidation, these IDO-induced alterations promote free fatty acid oxidation as an alternative fuel for ATP production, supplying the required energy for CD4+ T-cell survival and proliferation.
Paper: What May Constrain the Success of Indoleamine 2,3-Dioxygenase 1 Inhibitors in Cancer Immunotherapy?. Theodoros Eleftheriadis. Front Immunol. 2018;9:1879. PMC6099423, Figure 1
Pathway figure: Model about the effect of indoleamine 2,3-dioxygenase 1 (IDO1) on the utilization of the main energy sources by activated CD4+ T-cells
